heliocides biosynthesis

Source: MetaCyc pathway diagram

Processes:
1. hemigossypol => hemigossypolone
2. A + hemigossypolone + (E)-β-ocimene => heliocide H1 + A(H2)
3. hemigossypol-6-methyl ether => hemigossypolone-6-methyl ether
4. (E)-β-ocimene + hemigossypolone-6-methyl ether + A => heliocide B4 + A(H2)
5. (E)-β-ocimene + hemigossypolone-6-methyl ether + A => A(H2) + heliocide B1
6. β-myrcene + hemigossypolone + A => A(H2) + heliocide H3
7. hemigossypolone-6-methyl ether + β-myrcene + A => heliocide B2 + A(H2)
8. hemigossypolone + A + (E)-β-ocimene => heliocide H4 + A(H2)
9. A + hemigossypolone-6-methyl ether + β-myrcene => heliocide B3 + A(H2)
10. β-myrcene + A + hemigossypolone => A(H2) + heliocide H2

Identifier: PWY-5827
